succinylornithine transaminase (Succinylornithine transaminase, astC, UniProt P77581)

Organism: Escherichia coli K-12
EC: 2.6.1.81
Copies in the complex: 2

Reactions catalysed
N2-Succinyl-L-ornithine + Oxoglutaric acid => L-Glutamic acid + N2-Succinyl-L-glutamic acid 5-semialdehyde

Function
Involved in transaminase activity. Catalyzes the transamination of N(2)-succinylornithine and alpha-ketoglutarate into N(2)-succinylglutamate semialdehyde and glutamate. Can also act as an acetylornithine aminotransferase.